3,4-Epoxynonanal (Homo sapiens): relations recorded in Recon X
Pathway Commons derived these pairs by rule from the database's reactions. Any PMIDs belong to those reactions, and may not test the pair.

3,4-Epoxynonanal is produced from 4-hydroxynon-2-enal [PMID 11408659, 11686005].
3,4-Epoxynonanal is used to produce 4-hydroxynon-2-enal [PMID 11408659, 11686005].
3,4-Epoxynonanal reacts with nonanedioic acid [PMID 11408659, 11686005].